Protoporphyrin-IX biosynthesis in Methanococcus maripaludis (strain C6 / ATCC BAA-1332)

Class: Porphyrin-containing compound metabolism

Sub-pathway: 5-aminolevulinate from L-glutamyl-tRNA(Glu)
Step 1 of 2: Glutamyl-tRNA reductase, gene hemA (MmarC6_0859), UniProt A9A8K3, EC 1.2.1.70
  (S)-4-amino-5-oxopentanoate + tRNA(Glu) + NADP(+) = L-glutamyl-tRNA(Glu) + NADPH + H(+) [RHEA:12344]
  Function: Catalyzes the NADPH-dependent reduction of glutamyl-tRNA(Glu) to glutamate 1-semialdehyde (GSA).
  Evidence for the pathway: by sequence model
Step 2 of 2: Glutamate-1-semialdehyde 2,1-aminomutase, gene hemL (MmarC6_0731), UniProt A9A875, EC 5.4.3.8
  (S)-4-amino-5-oxopentanoate = 5-aminolevulinate [RHEA:14265]
  Cofactors: pyridoxal 5'-phosphate
  Location: Cytoplasm
  Evidence for the pathway: by sequence model
